Type: protein
Organism: Homo sapiens

Curated causal relations that act on it:
- NEK6 (Serine/threonine-protein kinase Nek6) up-regulates the activity of [this protein] by phosphorylation at Ser144 (QSPQIRAsPSPQPSS).
  Evidence (PMID 31409757; in vitro; done): The mitotic kinases NEK6 and NEK7 phosphorylated the [this protein] N-terminal domain at Ser144 and Ser146 in vitro, and depletion of these kinases in cells led to increased [this protein] binding to microtubules in mitosis. An S144A-S146A double mutant not only bound inappropriately to mitotic microtubules but also increased their stability and interfered with chromosome congression. In addition, constitutive activation of NEK6 or NEK7 reduced the association of [this protein] with interphase microtubules. Together, these data support a model in which NEK6- and NEK7-dependent phosphorylation promotes the dissociation of [this protein] from microtubules in mitosis in a manner that is required for efficient chromosome congression.
- NEK7 (Serine/threonine-protein kinase Nek7) up-regulates the activity of [this protein] by phosphorylation at Ser146 (PQIRASPsPQPSSQP).
  Evidence (PMID 31409757; in vitro; done): The mitotic kinases NEK6 and NEK7 phosphorylated the [this protein] N-terminal domain at Ser144 and Ser146 in vitro, and depletion of these kinases in cells led to increased [this protein] binding to microtubules in mitosis. An S144A-S146A double mutant not only bound inappropriately to mitotic microtubules but also increased their stability and interfered with chromosome congression. In addition, constitutive activation of NEK6 or NEK7 reduced the association of [this protein] with interphase microtubules. Together, these data support a model in which NEK6- and NEK7-dependent phosphorylation promotes the dissociation of [this protein] from microtubules in mitosis in a manner that is required for efficient chromosome congression.
- NEK6 (Serine/threonine-protein kinase Nek6) down-regulates the activity of [this protein] by phosphorylation at Ser146 (PQIRASPsPQPSSQP).
  Evidence (PMID 31409757; Homo sapiens): In addition, constitutive activation of NEK6 or NEK7 reduced the association of [this protein] with interphase microtubules. The mitotic kinases NEK6 and NEK7 phosphorylated the [this protein] N-terminal domain at Ser 144 and Ser 146 in vitro, and depletion of these kinases in cells led to increased [this protein] binding to microtubules in mitosis.
- NEK7 (Serine/threonine-protein kinase Nek7) down-regulates the activity of [this protein] by phosphorylation at Ser144 (QSPQIRAsPSPQPSS).
  Evidence (PMID 31409757; Homo sapiens): In addition, constitutive activation of NEK6 or NEK7 reduced the association of [this protein] with interphase microtubules. The mitotic kinases NEK6 and NEK7 phosphorylated the [this protein] N-terminal domain at Ser 144 and Ser 146 in vitro, and depletion of these kinases in cells led to increased [this protein] binding to microtubules in mitosis.

Regulated entity: EML4
Identifier: Q9HC35
Protein name: Echinoderm microtubule-associated protein-like 4